MNXR109585: R05437

Reaction: 2 NADH + 2 indan-2-one + O2 = 2 3-Isochromanone + 2 NAD(+)
Not balanced or not checked.
EC numbers: 1.14.12.-

The same reaction in each source database:
- KEGG R05437: 2 2-Indanone + Oxygen + 2 NADH + 2 H+ <=> 2 3-Isochromanone + 2 NAD+
- ModelSEED rxn03737 (R05437): 2 NADH + O2 + 2 2-Indanone = 2 NAD + 2 H+ + 2 3-Isochromanone
